Organism: Homo sapiens

## Subunits
Activating transcription factor 7-interacting protein 1 (ATF7IP, UniProt Q6VMQ6). Recruiter that couples transcriptional factors to general transcription apparatus and thereby modulates transcription regulation and chromatin formation. Can both act as an activator or a repressor depending on the context. Mediates MBD1-dependent transcriptional repression, probably by recruiting complexes containing SETDB1. Required to stimulate histone methyltransferase activity of SETDB1 and facilitate the conversion of dimethylated to trimethylated H3 'Lys-9' (H3K9me3). The complex formed with MBD1 and SETDB1 represses transcription and couples DNA methylation and histone H3 'Lys-9' trimethylation (H3K9me3). Facilitates telomerase TERT and TERC gene expression by SP1 in cancer cells.
Methyl-CpG-binding domain protein 1 (MBD1, UniProt Q9UIS9). Transcriptional repressor that binds CpG islands in promoters where the DNA is methylated at position 5 of cytosine within CpG dinucleotides. Binding is abolished by the presence of 7-mG that is produced by DNA damage by methylmethanesulfonate (MMS). Acts as transcriptional repressor and plays a role in gene silencing by recruiting AFT7IP, which in turn recruits factors such as the histone methyltransferase SETDB1. Probably forms a complex with SETDB1 and ATF7IP that represses transcription and couples DNA methylation and histone 'Lys-9' trimethylation. Isoform 1 and isoform 2 can also repress transcription from unmethylated promoters

Enzyme or complex: MBD1-MCAF complex